glutathione disulfide(2-) (Homo sapiens): relations recorded in HumanCyc
Pathway Commons derived these pairs by rule from the database's reactions. Any PMIDs belong to those reactions, and may not test the pair.

glutathione disulfide(2-) is produced from 12(R)-HPETE(1-); S-sulfanylglutathionate(1-).
glutathione disulfide(2-) is used to produce S-sulfanylglutathionate(1-).